PKLR
Organism: Homo sapiens

Complexes listed under this subunit:
PKL pyruvate kinase complex: PKLR x4 [ComplexPortal, PDB; PMID 14755292, 23270483; PDB:7fs1, PDB:7fs6, PDB:2vgg, PDB:7fs8, PDB:5scl, PDB:6nn8, PDB:5sdt, PDB:5scd]